3,5,7,9,11,13,15-Heptaoxo-heptadecanoyl-[acp] (cpd13412) in ModelSEED biochemistry

formula C17H19O8RS, charge 0, mass 384.0; SMILES *SC(=O)CC(=O)CC(=O)CC(=O)CC(=O)CC(=O)CC(=O)CC(=O)CC

KEGG C12349

Formed in:
- 7 Malonyl-CoA + Propionyl-CoA <=> 7 CoA + 7 CO2 + 3,5,7,9,11,13,15-Heptaoxo-heptadecanoyl-[acp] (rxn07126)
Consumed in:
- NADH + H+ + 3,5,7,9,11,13,15-Heptaoxo-heptadecanoyl-[acp] <=> NAD + 3,5,7,11,13,15-Heptaoxo-9-hydroxy-heptadecanoyl-[acp] (rxn07129)